Organism: Arabidopsis thaliana
Source: AraCyc 15.0

Reactions in order:
1. a plant soluble heteroglycan + maltose => a plant soluble heteroglycan + D-glucopyranose (EC 2.4.1.25)
   enzyme: 4-α-glucanotransferase, encoded by AT2G40840.1; evidence: computational
   enzyme: β-maltose 4-α-glucanotransferase, encoded by AT2G40840.1; evidence: experimental, PMID 14996213, 16640603, 16980562
2. D-glucopyranose + ATP => D-glucopyranose 6-phosphate + ADP + H+ (EC 2.7.1.1, 2.7.1.2)
   enzyme: AT4G29130.1, encoded by HXK1 (AT4G29130.1); evidence: computational
   enzyme: hexokinase, encoded by HXK1 (AT4G29130.1); evidence: computational, experimental, PMID 10402427
   enzyme: hexokinase, encoded by HXK2 (AT2G19860.1); evidence: computational, experimental, PMID 9014361
   enzyme: hexokinase, encoded by HXK2 (AT2G19860.1); evidence: experimental, PMID 11851922
   enzyme: glucokinase//fructokinase, encoded by AT1G47840.1; evidence: experimental, PMID 18481082
   enzyme: AT2G19860.1, encoded by HXK2 (AT2G19860.1); evidence: computational
   enzyme: hexokinase, encoded by HXK1 (AT4G29130.1); Km α-D-glucopyranose 44 µM; evidence: computational, experimental, PMID 9014361, 10402427
   enzyme: glucokinase, encoded by AT4G37840.1, AT1G50460.1, AT3G20040.1; evidence: experimental, PMID 18481082
   enzyme: hexokinase, encoded by HXK1 (AT4G29130.1); evidence: computational, experimental, PMID 11851922, 10402427
   enzyme: hexokinase, encoded by HXK2 (AT2G19860.1); evidence: experimental, PMID 9014361
3. D-glucopyranose 6-phosphate <=> α-D-glucopyranose 1-phosphate (EC 5.4.2.2)
   enzyme: intramolecular transferase, phosphotransferases, encoded by AT1G70820.1
   enzyme: phosphoglucomutase (glucose-cofactor), encoded by PGM (AT5G51820.1); evidence: computational
   enzyme: phosphoglucomutase, encoded by PGM (AT5G51820.1); evidence: computational, experimental, PMID 10954083, 10759515
   enzyme: AT1G70730.3, encoded by AT1G70730.3
   enzyme: AT5G17530.4, encoded by AT5G17530.4
   enzyme: AT1G23190.1, encoded by AT1G23190.1
4. a plant soluble heteroglycan + phosphate => a plant soluble heteroglycan + α-D-glucopyranose 1-phosphate (EC 2.4.1.1)
   enzyme: SHG α-glucan phosphorylase, encoded by AT3G46970.1; evidence: experimental, PMID 16980562
   enzyme: SHG α-glucan phosphorylase, encoded by AT3G46970.1; evidence: computational
   follows step 1
5. H+ + α-D-glucopyranose 1-phosphate + UTP <=> UDP-α-D-glucose + diphosphate (EC 2.7.7.64, 2.7.7.9)
   enzyme: UTP:glucose-1-phosphate uridylyltransferase, encoded by AT5G52560.1; Km UDP-D-glucose 720 µM, diphosphate 160 µM, UTP 190 µM, α-D-glucopyranose 1-phosphate 420 µM; evidence: experimental, PMID 17341835, 16757173. Note: The Vmax for the forward reaction (UDP-Glc-forming) was measured as 5.76 +/- 0.38 nmol min^-1. The Vmax for the reverse reaction (Glc-1-P-forming) was measured as 4.95+/- 0.53 nmol min^-1. The kcat/Km value was 1.6 x 10^5 s^-1 M^-1 [PMID 16757173].  An activity of 84.3 +/- 2.4 units/mg protein, a kcat of 122 s^-1, and a kcat/Km of 5.3 x 10^5 M^-1 s^-1 was measured for this UDP-sugar formation reaction in the presence of 1 mM of the monosaccharide-1-P and 1 mM UTP. A somewhat different Km of 230 μM for α-D-glucopyranose 1-phosphate was also measured in this assay [PMID 17341835].
   enzyme: UTP:glucose-1-phosphate uridylyltransferase, encoded by AT3G03250.2; evidence: computational
   enzyme: UDP-glucose pyrophosphorylase, encoded by AT3G03250.1; evidence: experimental
   enzyme: UTP-glucose-1-phosphate uridylyltransferase, encoded by AT5G17310.2, AT3G56040.1; evidence: computational
   enzyme: AT5G52560.1, encoded by AT5G52560.1; evidence: computational
   enzyme: glucose-1-phosphate uridylyltransferase, encoded by AT2G35020.1; evidence: experimental, PMID 20557289
   follows step 3
6. D-glucopyranose 6-phosphate <=> β-D-fructofuranose 6-phosphate (EC 5.3.1.9)
   enzyme: AT5G42740.1, encoded by AT5G42740.1
   enzyme: glucose-6-phosphate isomerase, encoded by PGI1 (AT4G24620.1); evidence: computational
   enzyme: phosphoglucose isomerase, encoded by PGI1 (AT4G24620.1); evidence: experimental, PMID 10806248
   follows step 2
7. UDP-α-D-glucose + β-D-fructofuranose 6-phosphate => H+ + sucrose 6F-phosphate + UDP (EC 2.4.1.14)
   enzyme: sucrose-phosphate synthase, encoded by SPSB (AT1G04920.1), SPSA2 (AT5G11110.1); evidence: computational
   enzyme: sucrose-phosphate synthase, encoded by SPSA1 (AT5G20280.1); located in cytosol; evidence: computational, experimental, PMID 17415671, 19429901
   enzyme: sucrose-phosphate synthase, encoded by SPSC (AT4G10120.1); evidence: computational, experimental, PMID 16876912, 21309792
   follows step 5
8. H2O + sucrose 6F-phosphate => sucrose + phosphate (EC 3.1.3.24)
   enzyme: sucrose-phosphate phosphatase, encoded by AT2G35840.1, AT3G54270.1; evidence: computational
   enzyme: sucrose phosphate phosphatase, encoded by AT1G51420.2, AT3G52340.6; evidence: computational

Genes (28): DPE2, HXK1, HXK2, HXK3, HKL3, HKL1, ATHXK4, AT1G70820, PGM, PGM2, AT5G17530, PGM3, PHS2, USP, UGP1, UGP2, UGP3, GlcNAc1pUT2, AT5G42740, PGI1, SPS3F, SPS1F, ATSPS4F, SPS2F, AT2G35840, SPP1, SPP2, AT3G54270

The pathway described above is: sucrose biosynthesis II

Identifier: PWY-7238
Synonyms: sucrose biosynthesis II (from starch degradation intermediates); sucrose biosynthesis II (plant cytosol)
Pathway class: Sucrose Biosynthesis
Linked pathways: D-glucopyranose -> starch degradation II -> glucose [in] => glucose [out]; maltose -> starch degradation II
Evidence: experimental
References: PMID 16661543, 17080591, 20696445, 14996213, 23393426, 16640603, 16980562

Summary:
General Background

Sucrose is an important disaccharide in plants and plays a major role in moving carbon through the plant via the phloem from "source" tissues such as photosynthesizing leaves to "sink" tissues such as roots [PMID 23393426]. In the light, triose phosphate, the product of photosynthetic carbon fixation, is transported from the chloroplast into the cytoplasm where it is transformed to hexose phosphate by enzymes of the gluconeogenesis pathway. These hexoses are then used in sucrose biosynthesis. However, as shown in this pathway, sucrose is also produced from the degradation of starch reserves using maltose and β-D-glucopyranose exported from the chloroplast [PMID 23393426].

About This Pathway

During starch breakdown in the chloroplast, maltose and β-D-glucopyranose are liberated through a cascade of different enzymatic reactions. maltose can then be transported to the cytosol via MEX1 while β-D-glucopyranose can be transported by pGlcT. 

In the cytosol, the maltose is used by DPE2 to attach glucosyl units to the poorly defined class of compounds referred to as Soluble HeteroGlycans (SHG). This liberates one glucose directly, but PHS2 can also liberate the deposited glucose from SHG in the form of α-D-glucopyranose 1-phosphate [PMID 16980562, 23393426, 16640603]. This can then be used in a series of reactions shared with the other sucrose biosynthesis pathway. Namely, α-D-glucopyranose 1-phosphate can be converted to UDP-α-D-glucose and then sucrose via a sucrose 6F-phosphate intermediate. 

Meanwhile, the β-D-glucopyranose derived from starch degradation can be converted to β-D-glucose 6-phosphate vias the activity of cytosolic hexokinase. This product can also then be funneled toward the production of α-D-glucopyranose 1-phosphate via the activity of a phosphoglucomutase. 

There is another enzyme that can form sucrose - EC 2.4.1.13, sucrose synthase. However, the name of this latter enzyme is misleading, since it has been shown that under most physiological conditions it catalyzes a sucrose cleavage reaction, and is thus involved in sucrose degradation (see sucrose degradation II (sucrose synthase)).
